Formaldehyde
Macaca fascicularis, Comparative Toxicogenomics Database, MeSH D005557

Formaldehyde results in decreased expression of mRNA:
- BAK1, CASP2, MAP2K7, MCL1, MIR140, MIR142, MIR145, MIR203, MIR22, MIR26B, MIR29A, MIR374A, MIR520F, RICTOR (PMID 23322811)

Formaldehyde results in increased expression of mRNA:
- ITGB8, MIR152, MIR532 (PMID 23322811)
